MNXR118868: Delta(3,5)-Delta(2,4)-dienoyl-CoA isomerase

Reaction: (2E,4E)-tetradecadienoyl-CoA (MNXM147629) = (3E,5Z)-tetradecadienoyl-CoA (MNXM741820)
Mass and charge balanced.
Compounds:
- (2E,4E)-tetradecadienoyl-CoA (MNXM147629; chebi:87712), C35H54N7O17P3S, charge -4, SMILES CCCCCCCCC/C=C/C=C/C(=O)SCCNC(=O)CCNC(=O)[C@H](O)C(C)(C)COP(=O)([O-])OP(=O)([O-])OC[C@H]1O[C@@H](N2C=NC3=C2N=CN=C3N)[C@H](O)[C@@H]1OP(=O)([O-])[O-]
- (3E,5Z)-tetradecadienoyl-CoA (MNXM741820; chebi:71586), C35H54N7O17P3S, charge -4, SMILES CCCCCCCC/C=C\C=C\CC(=O)SCCNC(=O)CCNC(=O)[C@H](O)C(C)(C)COP(=O)([O-])OP(=O)([O-])OC[C@H]1O[C@@H](N2C=NC3=C2N=CN=C3N)[C@H](O)[C@@H]1OP(=O)([O-])[O-]
EC numbers: 5.3.3.21 (Delta(3,5)-Delta(2,4)-dienoyl-CoA isomerase)

The same reaction in each source database:
- MetaCyc RXN-14714: (3E,5Z)-tetradeca-3,5-dienoyl-CoA <=> (2E,4E)-tetradeca-2,4-dienoyl-CoA
- Rhea 47468: (2E,4E)-tetradecadienoyl-CoA = (3E,5Z)-tetradecadienoyl-CoA
- ModelSEED rxn45969: 3,5-tetradecadienoyl-CoA = (2E,4E)-tetradeca-2,4-dienoyl-CoA
